Nos1ap: innate immunity interactions
Curated in InnateDB. Organism: Mus musculus.

Tal1 interacts with Nos1ap (physical association; Nos1ap dna). chromatin immunoprecipitation assay, hematopoietic progenitor cell, hematopoietic cell line, PMID 19346495